Automatic matches of the figure's words to Homo sapiens gene names (unchecked): GNB2, YWHAE, RPSA, RPS12, RPS2, TNPO1, RPS9, RPL12, NPM1, ACTB, RPS29

Caption: Pathway analysis of radiation-induced acetylated and deacetylated proteins. All differentially regulated acetylated and deacetylated proteins were imported into the GeneMANIA and IPA software tools. (a) GeneMANIA identified translational initiation as the most significant protein class affected by irradiation on the acetylation level. The striped brown and gray circles represent the identified acetylated/deacetylated proteins, whereas the uniquely colored circles represent the predicted interactive proteins. The brown color shows the network involved in protein synthesis; the gray color indicates proteins only indirectly related to protein synthesis. (b) The most affected biological networks from the IPA analysis were cell death and survival, cellular movement, cellular development, cellular morphology and protein trafficking; these are shown as a merged network. The gray molecules represent proteins found to be altered in their acetylation status in this study; the white molecules are interaction partners predicted by the software. The solid arrows and lines represent direct interactions, and the dotted arrows and lines indirect interactions.
Paper: Ionizing radiation induces immediate protein acetylation changes in human cardiac microvascular endothelial cells. Zarko Barjaktarovic, et al. J Radiat Res. 2015 Jul;56(4):623-632. PMC4497387, Fig. 1
Pathway figure: Radiation-induced acetylated and deacetylated proteins
